Text mining of the figure suggests these Homo sapiens genes: ATG10, ATG7, MTOR, ATG12, ATG13, ATG5, ATG14, UVRAG, AMBRA1, VPS16, ATG3

Caption: Regulation of autophagy signaling pathway. Autophagy may initiate deprivation of nutrients or growth factors which activate AMPK and/or inhibition of mTORC1, leading to stimulation of ULK complex (FIP200 and ATG13). Beclin-1 become phosphorylated, leading to VPS34 activation and then initiation of phagophore formation. VPS34 complex function comprises a regulatory subunit like VPS15 (p150) and Beclin-1, their connection being with other regulatory factors e.g. AMBRA, ATG14, UVRAG, and BIF-1. Atg5–Atg12 conjugation involves Atg7 and Atg10 to form a complex, Atg12-atg5-Atg16 influences the formation of phagophores. Atg5 and Atg12 forms a complex with Atg16, which acts like an E3-function towards LC3-PE assembly (LC3-II). This has a role in the initiation of phagophore formation. LC3-II is a particular autophagy indicator marker which is eventually disrupted by autolysosomes. Autophagosome maturation also involves fusion with lysosomes which are mediated by Rab7, ESCRT and SNARE proteins, eventually leading to cargo degradation and recycling of nutrients and metabolites.
Paper: Therapeutic implication of autophagy in neurodegenerative diseases. Md. Ataur Rahman, et al. BMB Rep. 2017 Jul;50(7):345-354. PMC5584741, Fig. 1
Pathway figure: Regulation of autophagy signaling pathway
